EC 2.7.1.7: mannokinase (BRENDA)
Synonyms: D-fructose (D-mannose) kinase, inorganic polyphosphate/ATP-glucomannokinase, kinase (phosphorylating), mannose-, kinase, manno- (phosphorylating)
BRENDA pathways: d-mannose degradation
KEGG pathways: Amino sugar and nucleotide sugar metabolism; Fructose and mannose metabolism
MetaCyc pathways: 1,5-anhydrofructose degradation; CMP-2-keto-3-deoxy-D-glycero-D-galacto-nononate biosynthesis; D-mannose degradation II; mannitol degradation II

Protein in Streptomyces violaceoruber: studied in [Sabater 1972]
Substrates and products in Streptomyces violaceoruber: ATP + 2-deoxy-D-mannose -> ADP + 2-deoxy-D-mannose 6-phosphate (25% of the activity with D-mannose) [Sabater 1972]; ATP + D-fructose -> ADP + D-fructose 6-phosphate (no activity) [Sabater 1972]; ATP + D-fructose -> ADP + D-fructose 6-phosphate (reaction is catalyzed by a separate enzyme, EC 2.7.1.4) [Sabater 1972]; ATP + D-glucose -> ADP + D-glucose 6-phosphate (80% of the activity with D-mannose) [Sabater 1972]; ATP + D-mannosamine -> ADP + D-mannosamine 6-phosphate (15% of the activity with D-mannose) [Sabater 1972]; ATP + D-mannose -> ADP + mannose 6-phosphate [Sabater 1972]; ATP + mannoheptulose -> ADP + mannoheptulose 6-phosphate (10% of the activity with D-mannose) [Sabater 1972]; CTP + 2-deoxy-D-mannose -> CDP + 2-deoxy-D-mannose 6-phosphate [Sabater 1972]; CTP + D-glucose -> CDP + D-glucose 6-phosphate [Sabater 1972]; CTP + D-mannosamine -> CDP + D-mannosamine 6-phosphate [Sabater 1972]; CTP + D-mannose -> CDP + D-mannose 6-phosphate (10% of the activity with ATP) [Sabater 1972]; CTP + mannoheptulose -> CDP + mannoheptulose 6-phosphate [Sabater 1972]; GTP + 2-deoxy-D-mannose -> GDP + 2-deoxy-D-mannose 6-phosphate [Sabater 1972]; GTP + D-glucose -> GDP + D-glucose 6-phosphate [Sabater 1972]; GTP + D-mannosamine -> GDP + D-mannosamine 6-phosphate [Sabater 1972]; GTP + D-mannose -> GDP + D-mannose 6-phosphate (40% of the activity with ATP) [Sabater 1972]; GTP + mannoheptulose -> GDP + mannoheptulose 6-phosphate [Sabater 1972]; ITP + 2-deoxy-D-mannose -> IDP + 2-deoxy-D-mannose 6-phosphate [Sabater 1972]; ITP + D-glucose -> IDP + D-glucose 6-phosphate [Sabater 1972]; ITP + D-mannosamine -> IDP + D-mannosamine 6-phosphate [Sabater 1972]; ITP + D-mannose -> IDP + D-mannose 6-phosphate (90% of the activity with ATP) [Sabater 1972]; ITP + mannoheptulose -> IDP + mannoheptulose 6-phosphate [Sabater 1972]
Metals and ions in Streptomyces violaceoruber: Co2+ (activates with 40% of the activity with Mg2+) [Sabater 1972]; Mg2+ (required) [Sabater 1972]; Mg2+ (optimal Mg2+/ATP ratio is 2) [Sabater 1972]; Mg2+ (Km: 0.4 mM) [Sabater 1972]; Mn2+ (activates with 25% of the activity with Mg2+) [Sabater 1972]
Inhibitors (-) in Streptomyces violaceoruber: 2-deoxy-D-mannose [Sabater 1972]; alpha-Methyl-D-mannosamine [Sabater 1972]; D-glucose [Sabater 1972]; D-mannoheptulose [Sabater 1972]; D-mannosamine [Sabater 1972]; D-mannose 6-phosphate (up to 20 mM no effect) [Sabater 1972]; lyxose (L-isomer) [Sabater 1972]; MgADP- (competitive) [Sabater 1972]; N-acetyl-D-mannosamine [Sabater 1972]
Ki in Streptomyces violaceoruber: 0.1 mM for MgADP- (pH 7.5, 25°C) [Sabater 1972]; 0.4 mM for D-mannoheptulose (pH 7.5, 25°C) [Sabater 1972]; 4 mM for D-glucose (pH 7.5, 25°C) [Sabater 1972]; 15 mM for D-Lyxose (pH 7.5, 25°C) [Sabater 1972]; 15 mM for 2-deoxy-D-mannose (pH 7.5, 25°C) [Sabater 1972]; 20 mM for D-mannosamine (pH 7.5, 25°C) [Sabater 1972]; 30 mM for alpha-Methyl-D-mannosamine (pH 7.5, 25°C) [Sabater 1972]; 75 mM for N-acetyl-D-mannosamine (pH 7.5, 25°C) [Sabater 1972]
KM in Streptomyces violaceoruber: 0.05 mM for D-mannose [Sabater 1972]; 0.4 mM for mannoheptulose (pH 7.5, 25°C) [Sabater 1972]; 15 mM for 2-deoxy-D-mannose (pH 7.5, 25°C) [Sabater 1972]; 20 mM for D-mannosamine (pH 7.5, 25°C) [Sabater 1972]
Specific activity in Streptomyces violaceoruber: 7.5 µmol/min/mg [Sabater 1972]
Source tissue in Streptomyces violaceoruber: mycelium [Sabater 1972]
pH optimum in Streptomyces violaceoruber: 7.5 [Sabater 1972]
pH range in Streptomyces violaceoruber: 7-9 (activity falls rapidly outside the range 7-9) [Sabater 1972]
Thermal stability in Streptomyces violaceoruber: 65 °C (5 min, crude extract, complete loss of activity) [Sabater 1972]
Storage in Streptomyces violaceoruber: 0-2°C, 1 month, 25% loss of activity [Sabater 1972]; 15°C, 8 months, 25% loss of activity [Sabater 1972]

Protein in Escherichia coli: studied in [Sebastian 1972]
Substrates and products in Escherichia coli: ATP + 2-deoxy-D-glucose -> ADP + 2-deoxy-D-glucose 6-phosphate (20% of the activity with D-mannose) [Sebastian 1972]; ATP + 2-deoxy-D-mannose -> ADP + 2-deoxy-D-mannose 6-phosphate (no activity) [Sebastian 1972]; ATP + D-fructose -> ADP + D-fructose 6-phosphate (D-mannose and D-fructose phosphorylated equally well) [Sebastian 1972]; ATP + D-glucosamine -> ADP + D-glucosamine 6-phosphate (5% of the activity with D-mannose) [Sebastian 1972]; ATP + D-glucose -> ADP + D-glucose 6-phosphate (50% of the activity with D-mannose) [Sebastian 1972]; ATP + D-mannose -> ADP + D-mannose 6-phosphate [Sebastian 1972]; ATP + D-mannose -> ADP + mannose 6-phosphate [Sebastian 1972]; ATP + mannoheptulose -> ADP + mannoheptulose 6-phosphate (no activity) [Sebastian 1972]; CTP + D-mannose -> CDP + D-mannose 6-phosphate (15% of the activity with ATP) [Sebastian 1972]; dATP + D-mannose -> dADP + D-mannose 6-phosphate [Sebastian 1972]; GTP + D-mannose -> GDP + D-mannose 6-phosphate (60% of the activity with ATP) [Sebastian 1972]; ITP + D-mannose -> IDP + D-mannose 6-phosphate (as active as ATP) [Sebastian 1972]; TTP + D-mannose -> TDP + D-mannose 6-phosphate (30% of the activity with ATP) [Sebastian 1972]; UTP + D-mannose -> UDP + D-mannose 6-phosphate (60% of the activity with ATP) [Sebastian 1972]
Metals and ions in Escherichia coli: Co2+ (can partially replace Mg2+) [Sebastian 1972]; Mg2+ (required) [Sebastian 1972]; Mn2+ (can partially replace Mg2+) [Sebastian 1972]; no activation with Ca2+, Sn2+, Cd2+ [Sebastian 1972]; Ni2+ (40% of the activity with Mg2+) [Sebastian 1972]
Inhibitors (-) in Escherichia coli: D-fructose (competitive to glucose) [Sebastian 1972]; D-mannosamine (competitive) [Sebastian 1972]; D-mannose (competitive to glucose) [Sebastian 1972]; D-mannose 6-phosphate (up to 20 mM no effect) [Sebastian 1972]; L-sorbose (competitive) [Sebastian 1972]; lyxose (competitive) [Sebastian 1972]; MgADP- [Sebastian 1972]; Mn2+ (at a Mn2+/ATP ratio of more than 2) [Sebastian 1972]; up to 20 mM fructose 6-phosphate shows no inhibitory effect [Sebastian 1972]
Ki in Escherichia coli: 0.1 mM for MgADP- [Sebastian 1972]; 0.1 mM for D-mannosamine (pH 7.5, 25°C) [Sebastian 1972]; 2 mM for L-sorbose (pH 7.5, 25°C) [Sebastian 1972]; 5 mM for lyxose (pH 7.5, 25°C) [Sebastian 1972]
KM in Escherichia coli: 0.2 mM for ATP (reaction with D-mannose) [Sebastian 1972]; 0.2 mM for ATP (ATP in form of MgATP2-) [Sebastian 1972]; 0.3 mM for D-fructose (pH 7.5, 25°C) [Sebastian 1972]; 0.3 mM for ITP (pH 7.5, 25°C) [Sebastian 1972]; 0.5 mM for GTP (pH 7.5, 25°C) [Sebastian 1972]; 0.6 mM for dATP (pH 7.5, 25°C) [Sebastian 1972]; 2 mM for CTP (pH 7.5, 25°C) [Sebastian 1972]; 2 mM for UTP (pH 7.5, 25°C) [Sebastian 1972]; 4 mM for D-glucose (pH 7.5, 25°C) [Sebastian 1972]; 4 mM for TTP (pH 7.5, 25°C) [Sebastian 1972]; 5 mM for D-glucosamine (pH 7.5, 25°C) [Sebastian 1972]; 10 mM for D-glucose (pH 7.5, 25°C) [Sebastian 1972]; 10 mM for 2-deoxyglucose (pH 7.5, 25°C) [Sebastian 1972]
Specific activity in Escherichia coli: 1.5 µmol/min/mg [Sebastian 1972]
pH stability in Escherichia coli: 4 (5 min, 50% loss of activity, 15 min, complete loss of activity) [Sebastian 1972]; 5-10 (25°C, 60 min, stable) [Sebastian 1972]
Thermal stability in Escherichia coli: 57 °C (5 min, crude extract stable) [Sebastian 1972]; 61 °C (5 min, crude extract, 10% loss of activity) [Sebastian 1972]; 64 °C (5 min, crude extract, about 80% loss of activity) [Sebastian 1972]; 66 °C (5 min, crude extract, complete loss of activity) [Sebastian 1972]
Storage in Escherichia coli: -10°C, stable for several months [Sebastian 1972]; 4°C, stable for several days [Sebastian 1972]
Purification in Escherichia coli: partial [Sebastian 1972]

Protein in Arthrobacter sp.: ppgmk (Q7WT42) [Mukai 2003]
Reaction and mechanism in Arthrobacter sp.: ATP + D-mannose = ADP + D-mannose 6-phosphate (mechanism, enzyme shows both mannokinase and glucokinase activities) [Mukai 2003]
Substrates and products in Arthrobacter sp.: ATP + D-glucose -> ADP + D-glucose 6-phosphate [Mukai 2003]; ATP + D-mannose -> ADP + D-mannose 6-phosphate [Mukai 2003]; hexametaphosphate + D-mannose -> pentaphosphate + D-mannose 6-phosphate [Mukai 2003]; enzyme is also active with D-glucose, which is a more efficient substrate than D-mannose, ratio 3:2 and 3:1 with ATP and polyphosphate, respectively [Mukai 2003]
Cofactors in Arthrobacter sp.: ATP (dependent on, can be substituted by polyphosphate, binding site is the same as for polyphosphate binding) [Mukai 2003]
Metals and ions in Arthrobacter sp.: Co2+ (activates, 86% and 30% activity with polyphosphate and ATP, respectively, compared to Mg2+) [Mukai 2003]; Cu2+ (activates, 11% activity with polyphosphate compared to Mg2+, no activity with ATP) [Mukai 2003]; Fe2+ (activates, 15% activity with ATP compared to Mg2+, no activity with polyphosphate) [Mukai 2003]; Mg2+ (absolutely required, most effective metal ion) [Mukai 2003]; Mn2+ (activates, 82% and 88% activity with polyphosphate and ATP, respectively, compared to Mg2+) [Mukai 2003]; activities with different divalent cations in descending order: Mg2+, Mn2+, Co2+, Zn2+, Cu2+, and Fe2+, no activity with Hg2+ [Mukai 2003]; Zn2+ (activates, 80% and 19% activity with polyphosphate and ATP, respectively, compared to Mg2+) [Mukai 2003]
Activators (+) in Arthrobacter sp.: Polyphosphate (dependent on, can be substituted by ATP, nonprocessive utilization, binding site is the same as for ATP binding) [Mukai 2003]
KM in Arthrobacter sp.: 0.02 mM for Hexametaphosphate (pH 7.0) [Mukai 2003]; 0.2 mM for ATP (pH 7.0) [Mukai 2003]; 0.5 mM for D-glucose (pH 7.0) [Mukai 2003]; 15 mM for D-mannose (pH 7.0) [Mukai 2003]
Specific activity in Arthrobacter sp.: 0.064 µmol/min/mg (mannokinase activity with polyphosphate in cell extract) [Mukai 2003]; 0.077 µmol/min/mg (mannokinase activity with ATP in cell extract) [Mukai 2003]; 110 µmol/min/mg (purified enzyme, mannokinase activity with ATP) [Mukai 2003]; 220 µmol/min/mg (purified enzyme, mannokinase activity with polyphosphate) [Mukai 2003]
Subunits in Arthrobacter sp.: monomer (1 * 30000) [Mukai 2003]
Molecular weight in Arthrobacter sp.: 30000 Da [Mukai 2003]
pH optimum in Arthrobacter sp.: 7.5 [Mukai 2003]
Temperature optimum in Arthrobacter sp.: 45 °C [Mukai 2003]
Thermal stability in Arthrobacter sp.: 40 °C (loss of 50% activity after 5 min) [Mukai 2003]
Cloning in Arthrobacter sp.: DNA and amino acid sequence determination and analysis, phylogenetic analysis [Mukai 2003]
Purification in Arthrobacter sp.: native enzyme 2200fold and 1375fold determined with polyphosphate and ATP, respectively, to homogeneity [Mukai 2003]
Names used in Arthrobacter sp.: inorganic polyphosphate/ATP-glucomannokinase [Mukai 2003]

Protein in Streptomyces sp.: studied in [Coulombel 1982]
Reaction and mechanism in Streptomyces sp.: ATP + D-mannose = ADP + D-mannose 6-phosphate (sequential bi-bi mechanism with two dead-end ternary complexes) [Coulombel 1982]
Natural substrates and products in Streptomyces sp.: ATP + D-mannose -> ADP + D-mannose 6-phosphate (inducible enzyme) [Coulombel 1982]
Substrates and products in Streptomyces sp.: ATP + D-fructose -> ADP + D-fructose 6-phosphate (no activity) [Coulombel 1982]; ATP + D-mannose -> ADP + mannose 6-phosphate (highly specific for D-mannose) [Coulombel 1982]; CTP + D-mannose -> CDP + D-mannose 6-phosphate (no activity) [Coulombel 1982]; GTP + D-mannose -> GDP + D-mannose 6-phosphate (10% of the activity with ATP) [Coulombel 1982]; ITP + D-mannose -> IDP + D-mannose 6-phosphate (15% of the activity with ATP) [Coulombel 1982]; UTP + D-mannose -> UDP + D-mannose 6-phosphate (no activity) [Coulombel 1982]
Metals and ions in Streptomyces sp.: Mg2+ (required) [Coulombel 1982]; Mg2+ (optimal Mg2+/ATP ratio is 1) [Coulombel 1982]
Inhibitors (-) in Streptomyces sp.: D-mannose 6-phosphate (competitive versus mannose and noncompetitive versus MgATP2-) [Coulombel 1982]; MgADP- [Coulombel 1982]
Ki in Streptomyces sp.: 0.5 mM for MgADP- (pH 8.4, 37°C, competitive versus MgAtP2-) [Coulombel 1982]; 1.1 mM for MgADP- (pH 8.4, 37°C, noncompetitive versus mannose) [Coulombel 1982]; 12.5 mM for mannose 6-phosphate (pH 8.4, 37°C, noncompetitive versus MgATP2-) [Coulombel 1982]; 22.5 mM for mannose 6-phosphate (pH 8.4, 37°C, competitive versus mannose) [Coulombel 1982]
KM in Streptomyces sp.: 0.33 mM for D-mannose (pH 8.4, 37°C) [Coulombel 1982]; 1.1 mM for ATP (pH 8.4, 37°C) [Coulombel 1982]; 1.1 mM for ATP (ATP in form of MgATP2-) [Coulombel 1982]
Source tissue in Streptomyces sp.: cell culture (grown on D-mannose or beta-D-mannan) [Coulombel 1982]
Molecular weight in Streptomyces sp.: 50000 Da (gel filtration) [Coulombel 1982]

Protein in Leuconostoc mesenteroides: a single enzyme catalyzes phosphorylation of D-fructose and D-mannose [Anderson 1975]
Natural substrates and products in Leuconostoc mesenteroides: ATP + D-fructose -> ADP + D-fructose 6-phosphate (enzyme initiates the metabolism of D-fructose and D-mannose) [Anderson 1975]; ATP + D-mannose -> ADP + D-mannose 6-phosphate (enzyme initiates the metabolism of D-fructose and D-mannose) [Anderson 1975]
Substrates and products in Leuconostoc mesenteroides: ATP + D-fructose -> ADP + D-fructose 6-phosphate (D-mannose and D-fructose phosphorylated equally well) [Anderson 1975]; ATP + D-glucose -> ADP + D-glucose 6-phosphate (no activity with D-glucose or L-glucose) [Anderson 1975]; ATP + D-mannose -> ADP + mannose 6-phosphate (D-mannose and D-fructose phosphorylated equally well; product: D-mannose 6-phosphate) [Anderson 1975]
KM in Leuconostoc mesenteroides: 0.4 mM for D-fructose (pH 6.9, 25°C) [Anderson 1975]; 0.4 mM for D-mannose (pH 6.9, 25°C) [Anderson 1975]
Specific activity in Leuconostoc mesenteroides: 76 µmol/min/mg [Anderson 1975]
Molecular weight in Leuconostoc mesenteroides: 47000 Da (sucrose density gradient centrifugation) [Anderson 1975]
pH optimum in Leuconostoc mesenteroides: 6.9 (reaction with D-mannose) [Anderson 1975]; 7-8.5 (reaction with D-fructose) [Anderson 1975]
Storage in Leuconostoc mesenteroides: 0°C, 0.2 M (NH4)2SO4, pH 7.0, stable for several months [Anderson 1975]

Protein in Arthrobacter sp. KM: ppgmk (Q7WT42) [Mukai 2003]
Substrates and products in Arthrobacter sp. KM: ATP + D-glucose -> ADP + D-glucose 6-phosphate [Mukai 2003]; ATP + D-mannose -> ADP + D-mannose 6-phosphate [Mukai 2003]; hexametaphosphate + D-mannose -> pentaphosphate + D-mannose 6-phosphate [Mukai 2003]; enzyme is also active with D-glucose, which is a more efficient substrate than D-mannose, ratio 3:2 and 3:1 with ATP and polyphosphate, respectively [Mukai 2003]

Protein in Sinorhizobium meliloti: L5-30; wild-type and mannokinase defectice strains [Gardiol 1982]
Natural substrates and products in Sinorhizobium meliloti: ATP + D-mannose -> ADP + D-mannose 6-phosphate (enzyme is involved in the catabolic pathway of D-mannose) [Gardiol 1982]
Substrates and products in Sinorhizobium meliloti: ATP + D-mannose -> ADP + mannose 6-phosphate [Gardiol 1982]

Protein in Sinorhizobium meliloti L5-30: L5-30 [Gardiol 1982]
Natural substrates and products in Sinorhizobium meliloti L5-30: ATP + D-mannose -> ADP + D-mannose 6-phosphate (enzyme is involved in the catabolic pathway of D-mannose) [Gardiol 1982]
Substrates and products in Sinorhizobium meliloti L5-30: ATP + D-mannose -> ADP + mannose 6-phosphate [Gardiol 1982]

References:
[Anderson 1975] Anderson, R.L.; Sapico, V.L. D-fructose (D-mannose) kinase (1975), Methods Enzymol., 42C, 39-43.
[Mukai 2003] Mukai, T.; Kawai, S.; Matsukawa, H.; Matuo, Y.; Murata, K. Characterization and molecular cloning of a novel enzyme, inorganic polyphosphate/ATP-glucomannokinase, of Arthrobacter sp. strain KM (2003), Appl. Environ. Microbiol., 69, 3849-3857.
[Gardiol 1982] Gardiol, A.A.A.; Martinez-Drets, G. Transport and catabolism of D-mannose in Rhizobium meliloti (1982), J. Bacteriol., 151, 1069-1072.
[Sabater 1972] Sabater, B.; Sebastian, J.; Asensio, C. Identification and properties of an inducible mannokinase from Streptomyces violaceoruber (1972), Biochim. Biophys. Acta, 284, 406-413.
[Coulombel 1982] Coulombel, C.; Foglietti, M.J.; Percheron, F. Identification and kinetic studies of an inducible mannokinase from a Streptomyces strain (1982), Biochim. Biophys. Acta, 706, 117-122.
[Sebastian 1972] Sebastian, J.; Asensio, C. Purification and properties of the mannokinase from Escherichia coli (1972), Arch. Biochem. Biophys., 151, 227-233.